LMNA (Lamin-A/C) maturation (Human).
Organism: Homo sapiens
Type: Gene Ontology causal activity model
Gene products: FNTA, ICMT, LMNA, ZMPSTE24

Activities:
1. protein farnesyltransferase activity, enabled by FNTA [direct assay: PMID 16893176]
   input: LMNA [GO_REF:0000024]
   part of: protein maturation [GO_REF:0000024]
   provides input for step 2 (ZMPSTE24 endopeptidase activity) [direct assay: PMID 16893176]
2. endopeptidase activity, enabled by ZMPSTE24 [direct assay: PMID 33293369]
   input: LMNA [PMID 33293369]
   part of: protein maturation [PMID 33293369]
   provides input for step 3 (ICMT protein C-terminal S-isoprenylcysteine carboxyl O-methyltransferase activity) [direct assay: PMID 33293369]
3. protein C-terminal S-isoprenylcysteine carboxyl O-methyltransferase activity, enabled by ICMT [direct assay: PMID 9614111]
   input: LMNA [GO_REF:0000024]
   part of: protein maturation [GO_REF:0000024]
   provides input for step 4 (ZMPSTE24 endopeptidase activity) [direct assay: PMID 9614111]
4. endopeptidase activity, enabled by ZMPSTE24 [direct assay: PMID 33293369]
   input: LMNA [PMID 33293369]
   part of: protein maturation [PMID 33293369]
   directly positively regulates (+) step 5 (LMNA structural constituent of nuclear lamina) [direct assay: PMID 33293369]
5. structural constituent of nuclear lamina, enabled by LMNA [direct assay: PMID 2188730]
   occurs in: nuclear lamina [PMID 2188730]
   part of: nuclear envelope organization [PMID 2188730]